Automatic matches of the figure's words to Homo sapiens gene names (unchecked): NIT1, NIT2, NAT2, NAA30, TF, GAD1, CTTNBP2

Caption: Three TFs—CRF4, SNZ, and CDF1—regulate 53% of the N-uptake/assimilation pathway genes. A time-based machine learning approach DFG (, ) was used to infer TF-target influence in an N-response GRN in shoots (). Validated genome-wide targets of three TFs in this GRN—CRF4, SNZ, and CDF1—are shown to regulate 53% (35/65) genes in the N-uptake/assimilation pathway (SI Appendix, Fig. S5B and Dataset S1, Tables S5–S7 and S15). TF edges to N-responsive genes (green nodes) that are predicted by the GRN and validated by TF perturbations are shown by asterisks and thicker edge width (Dataset S1, Table S14). Gray circles indicate other cellular processes validated to be regulated by these three TFs (Dataset S1, Tables S8–S10).
Paper: Temporal transcriptional logic of dynamic regulatory networks underlying nitrogen signaling and use in plants. Kranthi Varala, et al. Proc Natl Acad Sci U S A. 2018 Jun 19;115(25):6494-6499. PMC6016767, Fig. 2
Pathway figure: Three TFs—CRF4, SNZ, and CDF1—regulate 53% of the N-uptake/assimilation pathway genes
